# Soyasaponin III
KEGG compound C19865

Properties
  Formula: C42H68O14
  Exact mass: 796.4609
  Mol weight: 796.9809

Reactions
  UDP-alpha-D-galactose + Soyasapogenol B 3-O-D-glucuronide <=> UDP + Soyasaponin III (R09753, EC 2.4.1.272)
  UDP-L-rhamnose + Soyasaponin III <=> UDP + Soyasaponin I (R09754, EC 2.4.1.273)

Classification
  Phytochemical compounds > Terpenoids > Triterpenoids (C30) > Dammarenes

Cross-references
  CAS: 55304-02-4
  PubChem: 135626332
